MNXR147372: N-acyl-D-glutamate deacylase

Reaction: D-glutamate (MNXM331) + a carboxylate (MNXM739617) = an N-(long-chain-fatty-acyl)-L-glutamate (MNXM736748) + H2O (WATER)
Not balanced or not checked.
Compounds:
- D-glutamate (MNXM331; chebi:29986), C5H8NO4, charge -1, SMILES [NH3+][C@H](CCC(=O)[O-])C(=O)[O-]
- a carboxylate (MNXM739617; metacycM:Carboxylates), CO2*, charge -1, SMILES [*]C(=O)[O-]
- an N-(long-chain-fatty-acyl)-L-glutamate (MNXM736748; chebi:17583), C6H6NO5*, charge -2, SMILES [*]C(=O)N[C@@H](CCC(=O)[O-])C(=O)[O-]
- H2O (WATER; mnx:WATER), H2O, charge 0, SMILES [H]O[H]
EC numbers: 3.5.1.82 (N-acyl-D-glutamate deacylase)

The same reaction in each source database:
- MetaCyc 3.5.1.82-RXN: an N-acyl-D-glutamate + H2O => a carboxylate + D-glutamate
